RHEA:20197: heparosan-N-sulfate-glucuronate 5-epimerase

Enzyme classification: EC 5.1.3.17, heparosan-N-sulfate-glucuronate 5-epimerase
Equation: [heparosan-N-sulfate](n) = [heparan-N-sulfate](n)
Left side:
- [heparosan-N-sulfate](n): POLYMER:9556; formula H2O(C12H17NO13S)n, charge (0)(-2)n; polymer of CHEBI:58287
Right side:
- [heparan-N-sulfate](n): POLYMER:9557; formula H2O(C12H17NO13S)n, charge (0)(-2)n; polymer of CHEBI:58041
Status: approved, chemically balanced.
Gene Ontology function: GO:0047464 heparosan-N-sulfate-glucuronate 5-epimerase activity
Cross-references: MetaCyc 5.1.3.17-RXN; KEGG R04389

Enzymes curated in Swiss-Prot (5 proteins, 5 organisms):
- Bos taurus (Bovine): GLCE, D-glucuronyl C5-epimerase (O18756; experimental; PMID:10727403)
- Danio rerio (Zebrafish) (Brachydanio rerio): glceb, D-glucuronyl C5-epimerase B (F1QR43; experimental; PMID:25568314, PMID:16156897)
- Homo sapiens (Human): GLCE, D-glucuronyl C5-epimerase (O94923; experimental; PMID:20118238, PMID:22528493, PMID:30872481)
- Mus musculus (Mouse): Glce, D-glucuronyl C5-epimerase (Q9EPS3; experimental; PMID:11279150, PMID:16532012)
- Caenorhabditis elegans: hse-5, D-glucuronyl C5-epimerase (P46555; by similarity)

Literature: PMID:107165, PMID:10727403, PMID:16532012, PMID:11279150, PMID:20118238, PMID:22528493
